Dimethylaniline monooxygenase [N-oxide-forming] 2 (gene FMO2, UniProt Q99518, HMDBP00155, locus 1q24.3); also called Dimethylaniline oxidase 2, FMO 1B1, FMO 2, Pulmonary flavin-containing monooxygenase 2

Organism: Homo sapiens
EC: 1.14.13.-
Location: Endoplasmic reticulum membrane; Microsome membrane
General function: Involved in flavin-containing monooxygenase activity
Specific function: Catalyzes the N-oxidation of certain primary alkylamines to their oximes via an N-hydroxylamine intermediate. Inactive toward certain tertiary amines, such as imipramine or chloropromazine. Can catalyze the S-oxidation of methimazole. The truncated form is catalytically inactive.
Domains: FMO-like (PF00743)

Reactions
reaction R05623 (experimental data)
reaction R08266 (experimental data)

Associated metabolites
FAD; Magnesium; NADP; NADPH; N,N-Dimethylaniline; Imipramine; Dimethylaniline-N-oxide; Oxygen; Water; Trimethylamine; Hydrogen Ion; Trimethylamine N-oxide; Tamoxifen; Tamoxifen N-oxide

Pathways
Drug metabolism - cytochrome P450 (map00982)

Gene Ontology
Biological process: drug metabolic process; xenobiotic metabolic process; toxin metabolic process; organic acid metabolic process; NADPH oxidation; oxygen metabolic process
Cellular component: integral to membrane; endoplasmic reticulum membrane
Component: membrane part; cell part; intrinsic to endoplasmic reticulum membrane; intrinsic to membrane; intrinsic to organelle membrane
Function: nucleotide binding; oxidoreductase activity, acting on paired donors, with incorporation or reduction of molecular oxygen, nadh or nadph as one donor, and incorporation of one atom of oxygen; binding; catalytic activity; nucleoside binding; purine nucleoside binding; adenyl nucleotide binding; oxidoreductase activity; fad or fadh2 binding; flavin-containing monooxygenase activity; monooxygenase activity; nadp or nadph binding
Molecular function: N,N-dimethylaniline monooxygenase activity; NADP binding; flavin adenine dinucleotide binding
Process: metabolic process; oxidation reduction

References
PMID 15489334, PMID 16710414, PMID 12527699, PMID 9804831, PMID 20388717